Organism: Arabidopsis thaliana
Assembly: Heterooctamer

Components:
- PAT1H1 (Protein PAT1 homolog 1, UniProt F4J077), 1 copy
- LSM4 (Sm-like protein LSM4, UniProt F4K4E3), 1 copy
- LSM6B (Sm-like protein LSM36B, UniProt O22823), 1 copy
- LSM2 (Sm-like protein LSM2, UniProt Q1H595), 1 copy
- LSM1A (Sm-like protein LSM1A, UniProt Q945P8), 1 copy
- LSM5 (Sm-like protein LSM5, UniProt Q9FKB0), 1 copy
- LSM3A (Sm-like protein LSM3A, UniProt Q9LMN4), 1 copy
- LSM7 (Sm-like protein LSM7, UniProt Q9SI54), 1 copy

Evidence: biological system reconstruction evidence based on inference from background scientific knowledge used in manual assertion (ECO:0005547)
References: PMID 25603932, PMID 23620288, PMID 23221597

Complex: LSM1-7-PAT1 complex, variant LSM1A-LSM3A-LSM6B-PAT1H1
Complex Portal accession: CPX-1392

A cytoplasmic complex essential for P-body formation and deadenylation-dependent decapping of mRNA thereby regulating mRNA decay and subsequent degradation by the 5-to-3-prime pathway. Loss of LMS1 subunits leads to a range of severe developmental abnormalities.

Properties: Based on data from mammalian and yeast orthologues the LSM1-7 ring forms first and subsequently binds Pat1 and the relevant mRNA. Arabidopsis has 2 loci for LSM1, LSM3 & LSM6 each and 3 for PAT1 resulting in a large range of variants.

Gene Ontology: P-body (GO:0000932); mRNA binding (GO:0003729); deadenylation-dependent decapping of nuclear-transcribed mRNA (GO:0000290); Lsm1-7-Pat1 complex (GO:1990726)